Pathway figure: The pathway involving NPR-C, Egr-1, miR199a-3p and miR199a-5p on ApoE modulation upon CC2238/AANP exposure in VSMCs
Paper: C2238/αANP modulates apolipoprotein E through Egr-1/miR199a in vascular smooth muscle cells in vitro. R Stanzione, et al. Cell Death Dis. 2015 Dec;6(12):e2033. PMC4720902, Figure 7
Possible Homo sapiens genes, matched automatically to the figure's text: NPR3, SMAD4, SMAD9, MAPK14, MAPK10, CREG1, MAPK8, MAPK12, SMAD7, SMAD2, MAPK9, SMAD5, SMAD1, EGR1, MAPK13, SMAD6, MAPK11, SMAD3

Caption: Schematic representation of the pathway involving NPR-C, Egr-1, miR199a-3p and miR199a-5p on ApoE modulation upon CC2238/αANP exposure in VSMCs. The positive effects of ApoE supplementation to VSMCs, despite CC2238/αANP exposure, support the strong contribution of this pathway into promotion of vascular damage through the final ApoE downregulation. C2238/αANP, variant αANP; NPR-C, type C natriuretic peptide receptor; ROS, reactive oxygen species; Egr-1, early growth response protein-1; miR199a, microRNA199a; CREG, cellular repressor of E1A-stimulated gene; JNK, c-Jun N-terminal kinase
